Curated chemical-gene interactions, Comparative Toxicogenomics Database
Organism: Rattus norvegicus

Interactions in context:
- the compound inhibits the reaction [Cadmium Chloride results in increased phosphorylation of AKT1 protein] (PMID 26046303)
- PTEN protein promotes the reaction [the compound inhibits the reaction [Cadmium Chloride results in increased phosphorylation of AKT1 protein]] (PMID 26046303)
- the compound inhibits the reaction [Cadmium Chloride results in increased phosphorylation of AKT2 protein] (PMID 26046303)
- PTEN protein promotes the reaction [the compound inhibits the reaction [Cadmium Chloride results in increased phosphorylation of AKT2 protein]] (PMID 26046303)
- the compound inhibits the reaction [Cadmium Chloride results in increased phosphorylation of AKT3 protein] (PMID 26046303)
- PTEN protein promotes the reaction [the compound inhibits the reaction [Cadmium Chloride results in increased phosphorylation of AKT3 protein]] (PMID 26046303)
- the compound inhibits the reaction [Cadmium Chloride results in increased phosphorylation of MAPK1 protein] (PMID 26046303)
- PTEN protein promotes the reaction [the compound inhibits the reaction [Cadmium Chloride results in increased phosphorylation of MAPK1 protein]] (PMID 26046303)
- the compound inhibits the reaction [Cadmium Chloride results in increased phosphorylation of MAPK3 protein] (PMID 26046303)
- PTEN protein promotes the reaction [the compound inhibits the reaction [Cadmium Chloride results in increased phosphorylation of MAPK3 protein]] (PMID 26046303)

Effects on cell and tissue processes:
- the compound promotes the reaction [PTEN protein inhibits the reaction [Cadmium Chloride results in increased positive regulation of neuron apoptotic process]], in PC12 Cells (PMID 26046303)

Compound: 10-DEBC hydrochloride (MeSH C000723079)
